crufomate
Homo sapiens, Comparative Toxicogenomics Database, MeSH C073267

Crufomate metabolite affects the activity of protein:
- TP53 (PMID 35435491)
